Reaction: D-glucose (MNXM1364061) + hydroquinone (MNXM376) = hydroquinone O-beta-D-glucopyranoside (MNXM1371473) + H2O (WATER)
Mass and charge balanced.
Compounds:
- D-glucose (MNXM1364061; chebi:4167), C6H12O6, charge 0, SMILES OC[C@H]1OC(O)[C@H](O)[C@@H](O)[C@@H]1O
- hydroquinone (MNXM376; chebi:17594), C6H6O2, charge 0, SMILES OC1=CC=C(O)C=C1
- hydroquinone O-beta-D-glucopyranoside (MNXM1371473; chebi:18305), C12H16O7, charge 0, SMILES OC[C@H]1O[C@@H](OC2=CC=C(O)C=C2)[C@H](O)[C@@H](O)[C@@H]1O
- H2O (WATER; mnx:WATER), H2O, charge 0, SMILES [H]O[H]

The same reaction in each source database:
- MetaCyc: arbutin + H2O => D-glucopyranose + hydroquinone
- ModelSEED: H2O + Ursin = D-Glucose + Quinol

Names: beta-glucosidase
EC numbers: 3.2.1.21 (beta-glucosidase)
Source identifiers: MetaCyc RXN-18846, ModelSEED rxn46078
MetaNetX MNXR186676
